Curated chemical-gene interactions, Comparative Toxicogenomics Database (part 1 of 5)
Organism: Rattus norvegicus

The compound deficiency results in increased expression of mRNA:
- Adm, Adm2, Calcrl, Edn1, Myh7, Ramp1, Ramp2, Ramp3 (PMID 16326922)
- Acta1, Nppa (PMID 10397678)
- Ace (PMID 10948087)
- Col1a2 (PMID 10445667)
- Nppb (PMID 12198334)
- Ppara (PMID 19834340)
- Retn (PMID 17063326)
- Tgfb1 (PMID 16778335)

The compound deficiency results in increased expression of protein:
- Calcrl, Ramp1, Ramp2, Ramp3 (PMID 16326922)
- Gsr, Sod2 (PMID 15925750)
- Havcr1, Ppara (PMID 19834340)
- Nppa (PMID 14700747)
- Nppb (PMID 12198334)
- Pparg (PMID 17063326)
- Ren (PMID 10679504)
- Tnf (PMID 15451797)

The compound deficiency results in decreased expression of protein:
- Gfap, Ocln, Tjp1 (PMID 15763998)
- Nos1, Nos2, Nos3 (PMID 15249212)
- Slc40a1, Tfrc (PMID 24184442)
- Aqp2 (PMID 17940347)
- Gclc (PMID 19631198)
- Gja1 (PMID 10397678)
- Thbd (PMID 16778335)

The compound results in increased expression of mRNA:
- Avp, Crh, Crhr1, Nr4a1 (PMID 10460269)
- Bcl2l1, Gata5 (PMID 25726415)
- Pde5a (PMID 19374906)
- Wt1 (PMID 21443142)

The compound deficiency results in decreased expression of mRNA:
- Cth (PMID 14508194)
- Gclc (PMID 19631198)
- Gja1 (PMID 10397678)
- Myh6 (PMID 16326922)
- Nos3 (PMID 10445667)
- Ptgs2 (PMID 21983654)
- Vegfa (PMID 15249212)

The compound results in increased expression of protein:
- Mpo, Tnf (PMID 10706834)
- Bnip3 (PMID 16002567)
- Gata5 (PMID 25726415)
- Pde5a (PMID 19374906)

The compound results in increased activity of protein:
- Fosb, Jun, Junb (PMID 15949472)
- Dffb (PMID 15040013)

The compound deficiency results in decreased activity of protein:
- Edn1 (PMID 16810074)
- Ltf (PMID 14563657)
- Pnoc (PMID 10794074)
- Slc5a2 (PMID 17940347)

The compound results in decreased expression of protein:
- Mapk1, Mapk3 (PMID 15640287)
- Gja1 (PMID 20004189)
- Mmp2 (PMID 16575906)

The compound results in decreased phosphorylation of protein:
- Mapk1, Mapk3 (PMID 16575906)
- Bcar1 (PMID 12714323)

The compound deficiency results in increased phosphorylation of protein:
- Ezr, Msn, Rdx (PMID 14732730)

The compound results in decreased expression of mRNA:
- Sftpa1, Sftpb, Sftpc (PMID 15640287)

The compound affects the activity of protein:
- mt-Co1 (PMID 17936468)
- Ppara (PMID 16411023)

The compound results in increased secretion of protein:
- Ctsd (PMID 15040013)
- Edn1 (PMID 15640287)

The compound deficiency affects the expression of protein:
- Nos2, Nos3 (PMID 19631198)

The compound deficiency results in increased activity of protein modified form:
- Agt (PMID 12198334)

The compound results in decreased activity of protein:
- Casp3 (PMID 9388267)

The compound results in increased metabolism of protein:
- Casp3 (PMID 9388267)

The compound affects the expression of mRNA:
- mt-Co1 (PMID 17936468)

The compound results in decreased secretion of protein:
- Cycs (PMID 10358093)

The compound deficiency results in increased activity of protein:
- Ddc (PMID 7541690)

The compound deficiency affects the activity of protein:
- Gsr (PMID 19631198)

The compound results in increased secretion of protein alternative form:
- Pomc (PMID 10460269)

The compound deficiency affects the localization of protein:
- Rela (PMID 19631198)

Interactions in context:
- ABCC2 affects the reaction [Ursodeoxycholic Acid results in increased secretion of the compound] (PMID 20683964)
- the compound promotes the reaction [[RASD1 protein binds to ACBD3 protein binds to SLC11A2 protein] which results in increased uptake of Iron] (PMID 16908409)
- Hydralazine inhibits the reaction [the compound deficiency results in increased expression of ACE mRNA] (PMID 16326922)
- Hydrochlorothiazide inhibits the reaction [the compound deficiency results in increased expression of ACE mRNA] (PMID 16326922)
- Hydralazine inhibits the reaction [the compound deficiency results in increased expression of ACTA1 mRNA] (PMID 16326922)
- Hydrochlorothiazide inhibits the reaction [the compound deficiency results in increased expression of ACTA1 mRNA] (PMID 16326922)
- AGT protein alternative form promotes the reaction [NOS3 protein results in increased chemical synthesis of the compound] (PMID 18990443)
- AGT protein alternative form results in increased secretion of the compound (PMID 18990443)
- AGT protein results in increased abundance of the compound (PMID 14597853)
- PD 123319 inhibits the reaction [AGT protein results in increased abundance of the compound] (PMID 14597853)
- theaflavin-3,3'-digallate inhibits the reaction [AGT protein results in decreased abundance of the compound] (PMID 35406003)
- Valsartan inhibits the reaction [AGT protein results in increased abundance of the compound] (PMID 14597853)
- Valsartan inhibits the reaction [AGT protein results in increased secretion of the compound] (PMID 14620932)
- AGTR1A protein affects the abundance of the compound (PMID 19151255)
- AGTR1B protein affects the abundance of the compound (PMID 19151255)
- AGTR2 protein affects the susceptibility to the compound (PMID 9374809)
- AKT1 protein inhibits the reaction [Carbon Tetrachloride results in decreased abundance of the compound] (PMID 18245901)
- the compound promotes the reaction [Reactive Oxygen Species results in decreased activity of ALOX5 protein] (PMID 12388339)
- the compound deficiency inhibits the reaction [Clofibrate results in increased expression of ATP1A1 protein] (PMID 15018640)
- AVP protein affects the metabolism of the compound (PMID 21171372)
- IL1B protein affects the reaction [AVP protein affects the metabolism of the compound] (PMID 21171372)
- the compound inhibits the reaction [Hydrogen Peroxide results in increased expression of and affects the localization of BAX protein] (PMID 25726415)
- the compound inhibits the reaction [BCAR1 protein binds to CRK protein] (PMID 12714323)
- GATA5 protein promotes the reaction [the compound inhibits the reaction [Hydrogen Peroxide results in decreased expression of BCL2L1 mRNA]] (PMID 25726415)
- GATA5 protein promotes the reaction [the compound results in increased expression of BCL2L1 mRNA] (PMID 25726415)
- the compound inhibits the reaction [Hydrogen Peroxide results in decreased expression of BCL2L1 mRNA] (PMID 25726415)
- the compound results in increased expression of and affects the localization of BCL2L1 protein (PMID 25726415)
- [kallidin, des-Arg(10)- binds to and results in increased activity of BDKRB2 protein] which results in increased chemical synthesis of the compound (PMID 29775649)
- [KNG1 protein modified form binds to and results in increased activity of BDKRB2 protein] which results in increased chemical synthesis of the compound (PMID 29775649)
- CACNA1A protein affects the reaction [Potassium Chloride results in increased abundance of the compound] (PMID 12770949)
- CACNA1B protein affects the reaction [Potassium Chloride results in increased abundance of the compound] (PMID 12770949)
- [Calcium binds to CALM1 protein] promotes the reaction [NOS1 protein results in increased chemical synthesis of the compound] (PMID 17098364)
- [Nitroprusside results in increased abundance of the compound] which results in increased expression of CASP12 protein (PMID 18675883)
- Cyclic GMP affects the reaction [the compound results in decreased activity of CASP3 protein] (PMID 9388267)
- Dithiothreitol inhibits the reaction [1H-(1,2,3)oxadiazolo(4,4-a)quinoxalin-1-one inhibits the reaction [[the compound Donors results in increased abundance of the compound] which results in decreased activity of CASP3 protein]] (PMID 9388267)
- the compound affects the activity of and affects the cleavage of CASP3 protein (PMID 10728388)
- [the compound Donors results in increased abundance of the compound] which results in decreased activity of CASP3 protein (PMID 9388267)
- the compound results in decreased cleavage of and results in decreased activity of CASP3 protein (PMID 10358093)
- the compound results in decreased cleavage of and results in decreased activity of CASP8 protein (PMID 10358093)
- the compound deficiency inhibits the reaction [Formaldehyde results in increased expression of CAT mRNA] (PMID 21983654)
- the compound promotes the reaction [Sertraline inhibits the reaction [3-nitropropionic acid results in decreased activity of CAT protein]] (PMID 20305041)
- the compound promotes the reaction [Venlafaxine Hydrochloride inhibits the reaction [3-nitropropionic acid results in decreased activity of CAT protein]] (PMID 20305041)
- CD14 protein affects the reaction [ganglioside, GD1a results in increased secretion of the compound] (PMID 16651628)
- CD14 protein affects the reaction [Gangliosides results in increased secretion of the compound] (PMID 16651628)
- CD14 protein affects the reaction [G(M1) Ganglioside results in increased secretion of the compound] (PMID 16651628)
- CD14 protein affects the reaction [Lipopolysaccharides results in increased secretion of the compound] (PMID 16651628)
- CD14 protein affects the reaction [trisialoganglioside GT1 results in increased secretion of the compound] (PMID 16651628)
- the compound inhibits the reaction [CFTR protein promotes the reaction [Cyclic AMP results in increased transport of Chlorine]] (PMID 12612912)
- [(4-(m-Chlorophenylcarbamoyloxy)-2-butynyl)trimethylammonium Chloride binds to CHRM1 protein] which results in increased abundance of the compound (PMID 18991861)
- [muscarinic toxin 7 binds to and results in decreased activity of CHRM1 protein] inhibits the reaction [Amphetamine results in increased abundance of the compound] (PMID 18991861)
- [3-(2-hydroxy-4-(1,1-dimethylheptyl)phenyl)-4-(3-hydroxypropyl)cyclohexanol binds to and results in increased activity of CNR1 protein] inhibits the reaction [IFNG protein affects the reaction [Lipopolysaccharides results in increased abundance of the compound]] (PMID 11727767)
- CNR1 protein affects the reaction [3-(2-hydroxy-4-(1,1-dimethylheptyl)phenyl)-4-(3-hydroxypropyl)cyclohexanol results in decreased abundance of the compound] (PMID 10027878)
- Rimonabant inhibits the reaction [[3-(2-hydroxy-4-(1,1-dimethylheptyl)phenyl)-4-(3-hydroxypropyl)cyclohexanol binds to and results in increased activity of CNR1 protein] inhibits the reaction [IFNG protein affects the reaction [Lipopolysaccharides results in increased abundance of the compound]]] (PMID 11727767)
- Rimonabant inhibits the reaction [[3-(2-hydroxy-4-(1,1-dimethylheptyl)phenyl)-4-(3-hydroxypropyl)cyclohexanol binds to and results in increased activity of CNR1 protein] which results in decreased abundance of the compound] (PMID 10027878)
- Amlodipine inhibits the reaction [the compound deficiency results in increased expression of COL1A2 mRNA] (PMID 10445667)
- CRH protein affects the reaction [the compound results in increased secretion of POMC protein alternative form] (PMID 10460269)
- CSF2 protein promotes the reaction [ITGB2 protein results in increased abundance of the compound] (PMID 8600936)
- [CSF2 protein results in increased expression of ITGB2 protein] which results in increased abundance of the compound (PMID 8600936)
- Ozone promotes the reaction [[CSF2 protein results in increased expression of ITGB2 protein] which results in increased abundance of the compound] (PMID 8600936)
- CTF1 protein results in increased chemical synthesis of the compound (PMID 11304496)
- BQ 788 inhibits the reaction [EDN1 protein results in increased abundance of the compound] (PMID 16380457)
- EDN1 protein results in increased abundance of the compound (PMID 16380457)
- [EDN1 protein results in increased activity of EDNRB protein] which results in increased abundance of the compound (PMID 16380457)
- [EDN1 protein results in increased activity of NOS1 protein] which results in increased abundance of the compound (PMID 16380457)
- Hydralazine inhibits the reaction [the compound deficiency results in increased expression of EDN1 mRNA] (PMID 16326922)
- Hydrochlorothiazide inhibits the reaction [the compound deficiency results in increased expression of EDN1 mRNA] (PMID 16326922)
- the compound inhibits the reaction [EDN1 protein results in increased phosphorylation of MAPK1 protein] (PMID 16389725)
- the compound inhibits the reaction [EDN1 protein results in increased phosphorylation of MAPK3 protein] (PMID 16389725)
- S-methylthiocitrulline inhibits the reaction [EDN1 protein results in increased abundance of the compound] (PMID 16380457)
- EPO protein results in decreased susceptibility to the compound (PMID 15816862)
- FGF1 protein results in increased abundance of the compound (PMID 16524372)
- PD 166866 inhibits the reaction [FGF1 protein results in increased abundance of the compound] (PMID 16524372)
- [7-nitroindazole results in decreased chemical synthesis of the compound] inhibits the reaction [Paraquat affects the localization of GAPDH protein] (PMID 20478973)
- GATA5 protein results in increased susceptibility to the compound (PMID 25726415)
- the compound inhibits the reaction [Hydrogen Peroxide results in decreased expression of GATA5 mRNA] (PMID 25726415)
- the compound inhibits the reaction [Hydrogen Peroxide results in decreased expression of GATA5 protein] (PMID 25726415)
- the compound deficiency inhibits the reaction [Formaldehyde results in increased expression of GPX3 mRNA] (PMID 21983654)
- tempol inhibits the reaction [the compound deficiency results in increased expression of GSR protein] (PMID 15925750)
- HCRT results in increased abundance of the compound (PMID 18378017)
- HMOX1 protein results in decreased susceptibility to the compound (PMID 17020887)
- [Nitroprusside results in increased abundance of the compound] which results in decreased expression of HSPA5 protein (PMID 18675883)
- [sodium arsenite results in increased expression of HSPA8 protein] which results in decreased chemical synthesis of the compound (PMID 10216529)
- 1,2-Dihydroxybenzene-3,5-Disulfonic Acid Disodium Salt inhibits the reaction [Manganese inhibits the reaction [[Lipopolysaccharides co-treated with IFNG protein] results in increased abundance of the compound]] (PMID 16488514)
- (3R)-((2,3-dihydro-5-methyl-3-((4-morpholinyl)methyl)pyrrolo-(1,2,3-de)-1,4-benzoxazin-6-yl)(1-naphthalenyl))methanone inhibits the reaction [[Lipopolysaccharides co-treated with IFNG protein] results in increased abundance of the compound] (PMID 11520904)
- Apigenin inhibits the reaction [[IL1B protein co-treated with IFNG protein] results in increased abundance of the compound] (PMID 18090225)
- Cannabinol inhibits the reaction [[Lipopolysaccharides co-treated with IFNG protein] results in increased abundance of the compound] (PMID 11520904)
- Chenodeoxycholic Acid inhibits the reaction [[Lipopolysaccharides co-treated with IFNG protein] results in increased abundance of the compound] (PMID 12620498)
- Deoxycholic Acid inhibits the reaction [[Lipopolysaccharides co-treated with IFNG protein] results in increased abundance of the compound] (PMID 12620498)
- Diclofenac promotes the reaction [[IL1B protein co-treated with TNF protein co-treated with IFNG protein] results in increased abundance of the compound] (PMID 19393675)
- Genistein inhibits the reaction [[Lipopolysaccharides co-treated with IFNG protein co-treated with TNF protein] results in increased abundance of the compound] (PMID 16366677)
- IFNG promotes the reaction [Lipopolysaccharides results in increased abundance of the compound] (PMID 21943492)
- IFNG protein affects the reaction [Lipopolysaccharides results in increased abundance of the compound] (PMID 11727767)
- [IFNG protein co-treated with lipopolysaccharide, Escherichia coli O111 B4] results in increased abundance of the compound (PMID 16307444)
- [IFNG protein co-treated with Lipopolysaccharides] results in increased abundance of the compound (PMID 12911628)
- [IFNG protein co-treated with TNF protein] results in increased abundance of the compound (PMID 7519435)
- IFNG protein results in increased abundance of the compound (PMID 7519435)
- [IFNG protein results in increased expression of NOS2 protein] which results in increased chemical synthesis of the compound (PMID 7519435)
- IFNG results in increased abundance of the compound (PMID 21943492)
- [IL1B protein co-treated with IFNG protein] results in increased abundance of the compound (PMID 18090225)
- [IL1B protein co-treated with TNF protein co-treated with IFNG protein] results in increased abundance of the compound (PMID 19393675)
- Indomethacin inhibits the reaction [[IFNG protein co-treated with Lipopolysaccharides] results in increased abundance of the compound] (PMID 12911628)
- [Lipopolysaccharides co-treated with IFNG protein co-treated with Manganese] results in decreased abundance of the compound (PMID 16488514)
- [Lipopolysaccharides co-treated with IFNG protein co-treated with TNF protein] results in increased abundance of the compound (PMID 16366677)
- [Lipopolysaccharides co-treated with IFNG protein] results in increased abundance of the compound (PMID 11520904, 12620498, 16488514)
- Luteolin inhibits the reaction [[IL1B protein co-treated with IFNG protein] results in increased abundance of the compound] (PMID 18090225)
- Manganese inhibits the reaction [[Lipopolysaccharides co-treated with IFNG protein] results in increased abundance of the compound] (PMID 16488514)
- the compound affects the susceptibility to [IFNG protein co-treated with Lipopolysaccharides] (PMID 16307444)
- Ozone promotes the reaction [IFNG protein results in increased abundance of the compound] (PMID 7519435)
- Ozone promotes the reaction [[IFNG protein results in increased expression of NOS2 protein] which results in increased abundance of the compound] (PMID 7519435)
- pimagedine inhibits the reaction [[IFNG protein co-treated with Lipopolysaccharides] results in increased abundance of the compound] (PMID 12911628)
- Polyphenols inhibits the reaction [[Lipopolysaccharides co-treated with IFNG protein co-treated with TNF protein] results in increased abundance of the compound] (PMID 16366677)
- [pyrazolanthrone co-treated with Manganese] inhibits the reaction [[Lipopolysaccharides co-treated with IFNG protein] results in increased abundance of the compound] (PMID 16488514)
- pyrazolanthrone inhibits the reaction [[Lipopolysaccharides co-treated with IFNG protein] results in increased abundance of the compound] (PMID 16488514)
- Quercetin inhibits the reaction [[IL1B protein co-treated with IFNG protein] results in increased abundance of the compound] (PMID 18090225)
- Resveratrol inhibits the reaction [[Lipopolysaccharides co-treated with IFNG protein co-treated with TNF protein] results in increased abundance of the compound] (PMID 16366677)
- Rimonabant inhibits the reaction [(3R)-((2,3-dihydro-5-methyl-3-((4-morpholinyl)methyl)pyrrolo-(1,2,3-de)-1,4-benzoxazin-6-yl)(1-naphthalenyl))methanone inhibits the reaction [[Lipopolysaccharides co-treated with IFNG protein] results in increased abundance of the compound]] (PMID 11520904)
- Rimonabant inhibits the reaction [Cannabinol inhibits the reaction [[Lipopolysaccharides co-treated with IFNG protein] results in increased abundance of the compound]] (PMID 11520904)
- [SB 203580 co-treated with Manganese] inhibits the reaction [[Lipopolysaccharides co-treated with IFNG protein] results in increased abundance of the compound] (PMID 16488514)
- SB 203580 inhibits the reaction [[IFNG protein co-treated with lipopolysaccharide, Escherichia coli O111 B4] results in increased abundance of the compound] (PMID 16307444)
- SB 203580 inhibits the reaction [[IFNG protein co-treated with Lipopolysaccharides] results in increased abundance of the compound] (PMID 12911628)
- SB 203580 inhibits the reaction [[Lipopolysaccharides co-treated with IFNG protein] results in increased abundance of the compound] (PMID 16488514)
- S-methylisothiopseudouronium inhibits the reaction [[TNF protein co-treated with IFNG protein] results in increased abundance of the compound] (PMID 11282106)
- [TNF co-treated with IL1B co-treated with IFNG] results in increased abundance of the compound (PMID 21943492)
- [TNF protein co-treated with IFNG protein] results in increased abundance of the compound (PMID 11282106)
- [U 0126 co-treated with Manganese] inhibits the reaction [[Lipopolysaccharides co-treated with IFNG protein] results in increased abundance of the compound] (PMID 16488514)
- U 0126 inhibits the reaction [[Lipopolysaccharides co-treated with IFNG protein] results in increased abundance of the compound] (PMID 16488514)
- Ursodeoxycholic Acid inhibits the reaction [[Lipopolysaccharides co-treated with IFNG protein] results in increased abundance of the compound] (PMID 12620498)
- geranylgeranyl pyrophosphate inhibits the reaction [Simvastatin inhibits the reaction [IL1A results in increased abundance of the compound]] (PMID 15705589)
- IL1A results in increased abundance of the compound (PMID 15705589)
- Mevalonic Acid inhibits the reaction [Simvastatin inhibits the reaction [IL1A results in increased abundance of the compound]] (PMID 15705589)
- Simvastatin inhibits the reaction [IL1A results in increased abundance of the compound] (PMID 15705589)
- Y 27632 inhibits the reaction [Simvastatin inhibits the reaction [IL1A results in increased abundance of the compound]] (PMID 15705589)
- Active Hexose Correlated Compound inhibits the reaction [IL1B protein results in increased abundance of the compound] (PMID 24878381)
- Active Hexose Correlated Compound inhibits the reaction [[IL1B protein results in increased expression of NOS2 protein] which results in increased abundance of the compound] (PMID 17712145)
- Adenosine inhibits the reaction [IL1B protein results in increased abundance of the compound] (PMID 24878381)
- Edaravone inhibits the reaction [[IL1B protein results in increased expression of NOS2 protein] which results in increased chemical synthesis of the compound] (PMID 18078833)
- [Enzyme Inhibitors results in decreased abundance of the compound] inhibits the reaction [IL1B protein results in decreased secretion of INS1 protein] (PMID 24425765)
- Glucosamine inhibits the reaction [IL1B protein results in increased abundance of the compound] (PMID 11229466, 17109745)
- [IL1B protein co-treated with TNF protein] results in increased chemical synthesis of the compound (PMID 15223066)
- IL1B protein results in increased abundance of the compound (PMID 11229466, 17109745, 24425765)
- IL1B protein results in increased chemical synthesis of the compound (PMID 19347386, 9576743)
- [IL1B protein results in increased expression of and results in increased activity of NOS2 protein] which results in increased chemical synthesis of the compound (PMID 11530235)
- [IL1B protein results in increased expression of NOS2 protein] which results in increased abundance of the compound (PMID 17712145)
- [IL1B protein results in increased expression of NOS2 protein] which results in increased chemical synthesis of the compound (PMID 11286988, 18078833, 7519435)
- Ozone promotes the reaction [IL1B protein results in increased abundance of the compound] (PMID 7519435)
- Ozone promotes the reaction [[IL1B protein results in increased expression of NOS2 protein] which results in increased abundance of the compound] (PMID 7519435)
- Rotenone inhibits the reaction [[IL1B protein results in increased expression of NOS2 protein] which results in increased chemical synthesis of the compound] (PMID 11530235)
- SOD2 protein inhibits the reaction [IL1B protein results in increased chemical synthesis of the compound] (PMID 9576743)
- Vitamin E inhibits the reaction [[IL1B protein co-treated with TNF protein] results in increased chemical synthesis of the compound] (PMID 15223066)
- the compound deficiency inhibits the reaction [Formaldehyde results in increased expression of IL6 protein] (PMID 21983654)
- AG 1879 inhibits the reaction [ITGA6 protein results in decreased abundance of the compound] (PMID 36731809)
- ITGA6 protein results in decreased abundance of the compound (PMID 36731809)
- ITGB2 protein results in increased abundance of the compound (PMID 8600936)
- [ITGB2 protein results in increased susceptibility to Ozone] which results in increased abundance of the compound (PMID 8600936)
- icatibant inhibits the reaction [KLK1 protein results in increased abundance of the compound] (PMID 16401625)
- KLK1 protein inhibits the reaction [Gentamicins results in decreased abundance of the compound] (PMID 16401625)
- KLK1 protein results in increased abundance of the compound (PMID 16401625)
- KNG1 protein results in increased secretion of the compound (PMID 16733097)
- Lipopolysaccharides promotes the reaction [KNG1 protein modified form results in increased chemical synthesis of the compound] (PMID 29775649)
- LTF protein results in increased chemical synthesis of the compound (PMID 14563657)
- the compound affects the reaction [Ditiocarb results in increased phosphorylation of MAPK1 protein] (PMID 16603213)
- the compound affects the reaction [NGF protein results in increased activity of MAPK1 protein] (PMID 14713289)
- the compound affects the reaction [Ditiocarb results in increased phosphorylation of MAPK3 protein] (PMID 16603213)
- the compound affects the reaction [NGF protein results in increased activity of MAPK3 protein] (PMID 14713289)
- MBP protein results in increased abundance of the compound (PMID 18579221)
- Testosterone inhibits the reaction [MBP protein results in increased abundance of the compound] (PMID 18579221)
- [1-hydroxy-2-oxo-3-(3-aminopropyl)-3-isopropyl-1-triazene results in increased abundance of the compound] which results in increased activity of MGST1 protein (PMID 16386761)
- Dithiothreitol inhibits the reaction [[1-hydroxy-2-oxo-3-(3-aminopropyl)-3-isopropyl-1-triazene results in increased abundance of the compound] which results in increased activity of MGST1 protein] (PMID 16386761)
- Dithiothreitol inhibits the reaction [[S-nitrosocysteine results in increased abundance of the compound] which results in increased activity of MGST1 protein] (PMID 16386761)
- Dithiothreitol inhibits the reaction [[S-Nitrosoglutathione results in increased abundance of the compound] which results in increased activity of MGST1 protein] (PMID 16386761)
- [S-nitrosocysteine results in increased abundance of the compound] which results in increased activity of MGST1 protein (PMID 16386761)
- [S-Nitrosoglutathione results in increased abundance of the compound] which results in increased activity of MGST1 protein (PMID 16386761)
- [Paraquat co-treated with the compound] results in increased activity of MPO protein (PMID 15820443)
- MT3 protein results in decreased susceptibility to the compound (PMID 10854270)
- Hydralazine inhibits the reaction [the compound deficiency results in increased expression of MYH7 mRNA] (PMID 16326922)
- Hydrochlorothiazide inhibits the reaction [the compound deficiency results in increased expression of MYH7 mRNA] (PMID 16326922)
- [Cisplatin results in increased expression of NOS1 mRNA] which results in increased abundance of the compound (PMID 19038279)
- [Formaldehyde results in increased expression of NOS1 protein] which results in increased abundance of the compound (PMID 23359814)
- NOS1 protein results in increased chemical synthesis of the compound (PMID 17098364)
- [NOS1 protein results in increased reduction of Trinitrotoluene] which results in decreased chemical synthesis of the compound (PMID 15223068)
- Endotoxins inhibits the reaction [[Ozone results in increased expression of NOS2 protein] which results in increased chemical synthesis of the compound] (PMID 8652180)
- [Endotoxins results in increased expression of NOS2 protein] which results in increased chemical synthesis of the compound (PMID 15364003)
- [Ethanol results in decreased expression of and results in decreased activity of NOS2 protein] which results in decreased chemical synthesis of the compound (PMID 11173986)
- [Formaldehyde results in increased expression of NOS2 protein] which results in increased abundance of the compound (PMID 23359814)

Compound: Nitric Oxide (MeSH D009569)
